CALD1 (caldesmon 1)
Signalling relations curated in SPIKE. Organism: Homo sapiens.

- Upstream: E2F1 activates (+) CALD1 by transcription regulation. opposit results in the two papers! should be check - maybe depends on the cell type and on tp53 presentation. [Li 2006, PMID 17001603] [Liontos 2009, PMID 19541929]
- Interacts with: CALM3 (IP) [PMID 16189514]; CALM2 (IP) [PMID 16189514]; CALM1 (IP) [PMID 16189514]; SHC1 (IP) [PMID 16189514]; GRB2 (IP) [PMID 16189514]